Chemokine Signaling Pathway Involved in CCL2 Expression in Patients with Rheumatoid Arthritis
Chemokine Signaling Pathway Involved in CCL2 Expression in Patients with Rheumatoid Arthritis. Lin Zhang, et al. Yonsei Med J. 2015 Jul 1;56(4):1134-1142. PMC4479845, F6

. (A) Schematic representation of CCL4/CCR5/c-Jun and c-Fos/CCL2 signaling pathway in RA. Red color indicates gene increased expression, the darker the higher expression. (B) Signal transduction cascades in rheumatoid arthritis and factors that stimulate the CCL2 transcription. Signaling molecules that we have confirmed are shown in coarse stippling, and confirmed pathways are shown with bold arrows. Suspected factors that may be involved are shown in white, and potential pathways are shown with dashed arrows. DAG, diacyl glycerol; PIP2, phosphatidylinositol 4,5-trisphosphate; PKC, protein kinase C; PYK2, prolinerich tyrosine kinase 2; JUNK1, Jun N-terminal kinase 1; MAPK, MAP kinase; NEMO, NF-κB essential modulator; NIK, NF-κB-inducing kinase; IKB, inhibitors of NF-κB; IKK, IκB kinases; ERK, extracellular signal-regulated kinase; JNK, Jun N-terminal kinase; AP-1, activator protein; TBP, TATA-binding protein.

Text mining of the figure suggests these Homo sapiens genes: CCL4, CCR5, TBP, CCL2
